NME3 (Homo sapiens): relations recorded in HumanCyc
The pairs below are inferred automatically from reactions and complexes. Any citations are for those, not for the pair itself.

NME3 catalyses a step that follows the step catalysed by A4GALT [PMID 10747952, 10748143, 11896312]; ABO [PMID 2121736]; AK3; AK4; ALG13; ALG5 [PMID 8280060, 10359825]; ATP5F1A [PMID 12110673]; ATP5F1B [PMID 12110673]; ATP5F1C [PMID 12110673]; ATP5F1D [PMID 12110673]; ATP5F1E [PMID 12110673]; ATP5MC1 [PMID 12110673]; ATP5MC2 [PMID 12110673]; ATP5MC3 [PMID 12110673]; ATP5ME [PMID 12110673]; ATP5MF [PMID 12110673]; ATP5MG [PMID 12110673]; ATP5PB [PMID 12110673]; ATP5PD [PMID 12110673]; ATP5PF [PMID 12110673]; ATP5PO [PMID 12110673]; ATP6V0A1 [PMID 9572882, 9916796, 10224039, 10888887, 12628346, 18157129 and 2 more]; ATP6V0B [PMID 9572882, 9916796, 10224039, 10888887, 12628346, 18157129 and 2 more]; ATP6V0C [PMID 9572882, 9916796, 10224039, 10888887, 12628346, 18157129 and 2 more]; ATP6V0D1 [PMID 9572882, 9916796, 10224039, 10888887, 12628346, 18157129 and 2 more].
NME3 catalyses a step that follows the step catalysed by ATP6V0E1 [PMID 9572882, 9916796, 10224039, 10888887, 12628346, 18157129 and 2 more]; ATP6V1A [PMID 9572882, 9916796, 10224039, 10888887, 12628346, 18157129 and 2 more]; ATP6V1B2 [PMID 9572882, 9916796, 10224039, 10888887, 12628346, 18157129 and 2 more]; ATP6V1C1 [PMID 9572882, 9916796, 10224039, 10888887, 12628346, 18157129 and 2 more]; ATP6V1D [PMID 9572882, 9916796, 10224039, 10888887, 12628346, 18157129 and 2 more]; ATP6V1E1 [PMID 9572882, 9916796, 10224039, 10888887, 12628346, 18157129 and 2 more]; ATP6V1F [PMID 9572882, 9916796, 10224039, 10888887, 12628346, 18157129 and 2 more]; ATP6V1G1 [PMID 9572882, 9916796, 10224039, 10888887, 12628346, 18157129 and 2 more]; ATP6V1H [PMID 9572882, 9916796, 10224039, 10888887, 12628346, 18157129 and 2 more]; ATPAF1 [PMID 12110673]; ATPAF2 [PMID 12110673]; B3GALNT1 [PMID 10993897, 12023287]; B3GALT1 [PMID 9582303]; B3GALT4 [PMID 1606358, 9312075, 21519903]; B3GALT5 [PMID 3349045, 10212226, 10837462]; B3GNT2 [PMID 9892646, 35508452]; B3GNT5 [PMID 11283017]; B4GALNT1 [PMID 1601877, 1606358, 7961890]; B4GALNT3; B4GALNT4; B4GALT1 [PMID 9857011, 11947697, 12763019]; B4GALT2 [PMID 9405390]; B4GALT3 [PMID 9405390]; B4GALT4 [PMID 9792633, 35508452]; B4GALT5.
NME3 catalyses a step that follows the step catalysed by B4GALT6 [PMID 10320813]; CDK11A; DNM1; DNM1L; DNM2; DNM3; DOLK; EXT1 [PMID 9620772, 9756849]; EXT2 [PMID 9620772, 9756849]; GALNT1 [PMID 7592619, 8690719]; GALNT10; GALNT11; GALNT12; GALNT13; GALNT14; GALNT15; GALNT16; GALNT17; GALNT18; GALNT2; GALNT3; GALNT4; GALNT5; GALNT6; GALNT7.
NME3 catalyses a step that follows the step catalysed by GALNT8; GALNT9; GALNTL6; GBGT1 [PMID 23255552]; GCNT2 [PMID 8449405, 11739194]; GCNT3 [PMID 9915862, 35508452]; GNE [PMID 10330343, 10431835]; HAS1; HAS2 [PMID 8651928, 8798477, 8798544, 9083017, 12512858]; HAS3 [PMID 8651928, 8798477, 8798544, 9083017, 12512858]; LALBA [PMID 11947697]; LSG1; MT-ATP6 [PMID 12110673]; MT-ATP8 [PMID 12110673]; MTG1; NTPCR [PMID 17291528]; NUDT10 [PMID 12121577]; NUDT11 [PMID 12121577]; NUDT5 [PMID 27257257]; OGT [PMID 2137449]; PIGA [PMID 7680492, 8193350, 8407896, 8806613, 9325057, 9463366 and 5 more]; PIGC [PMID 7680492, 8193350, 8407896, 8806613, 9325057, 9463366 and 5 more]; PIGH [PMID 7680492, 8193350, 8407896, 8806613, 9325057, 9463366 and 5 more]; PIGP [PMID 7680492, 8193350, 8407896, 8806613, 9325057, 9463366 and 5 more]; PIGQ [PMID 7680492, 8193350, 8407896, 8806613, 9325057, 9463366 and 5 more].
NME3 catalyses a step that follows the step catalysed by PIGY; PKLR [PMID 3126495, 8967971, 10585400]; PKM [PMID 1854723, 8967971, 10585400]; UGCG [PMID 8643456]; UGT1A4 [PMID 1898728, 12433823, 14570768]; UGT1A8 [PMID 17875670]; UGT2B11 [PMID 1352209, 2249376, 8301571, 12433823, 14570768, 14680362]; UGT8 [PMID 9125199, 25519837]; VDAC1; VDAC2; VDAC3; VPS9D1 [PMID 12110673].
NME3 catalyses a step that precedes the step catalysed by ADPGK; ATP5F1A [PMID 12110673]; ATP5F1B [PMID 12110673]; ATP5F1C [PMID 12110673]; ATP5F1D [PMID 12110673]; ATP5F1E [PMID 12110673]; ATP5MC1 [PMID 12110673]; ATP5MC2 [PMID 12110673]; ATP5MC3 [PMID 12110673]; ATP5ME [PMID 12110673]; ATP5MF [PMID 12110673]; ATP5MG [PMID 12110673]; ATP5PB [PMID 12110673]; ATP5PD [PMID 12110673]; ATP5PF [PMID 12110673]; ATP5PO [PMID 12110673]; ATP6V0A1 [PMID 9572882, 9916796, 10224039, 10888887, 12628346, 18157129 and 2 more]; ATP6V0B [PMID 9572882, 9916796, 10224039, 10888887, 12628346, 18157129 and 2 more]; ATP6V0C [PMID 9572882, 9916796, 10224039, 10888887, 12628346, 18157129 and 2 more]; ATP6V0D1 [PMID 9572882, 9916796, 10224039, 10888887, 12628346, 18157129 and 2 more]; ATP6V0E1 [PMID 9572882, 9916796, 10224039, 10888887, 12628346, 18157129 and 2 more]; ATP6V1A [PMID 9572882, 9916796, 10224039, 10888887, 12628346, 18157129 and 2 more]; ATP6V1B2 [PMID 9572882, 9916796, 10224039, 10888887, 12628346, 18157129 and 2 more]; ATP6V1C1 [PMID 9572882, 9916796, 10224039, 10888887, 12628346, 18157129 and 2 more]; ATP6V1D [PMID 9572882, 9916796, 10224039, 10888887, 12628346, 18157129 and 2 more].
NME3 catalyses a step that precedes the step catalysed by ATP6V1E1 [PMID 9572882, 9916796, 10224039, 10888887, 12628346, 18157129 and 2 more]; ATP6V1F [PMID 9572882, 9916796, 10224039, 10888887, 12628346, 18157129 and 2 more]; ATP6V1G1 [PMID 9572882, 9916796, 10224039, 10888887, 12628346, 18157129 and 2 more]; ATP6V1H [PMID 9572882, 9916796, 10224039, 10888887, 12628346, 18157129 and 2 more]; ATPAF1 [PMID 12110673]; ATPAF2 [PMID 12110673]; CANT1; CDS1 [PMID 9115637]; CDS2 [PMID 9889000]; CGAS [PMID 30007416]; CMAS [PMID 9689047]; CRPPA [PMID 26923585]; DCTPP1; DNM1; DNM1L; DNM2; DNM3; DOLK; ENPP1 [PMID 1315502, 2211644, 7830796, 11771660, 12126783, 12147786 and 1 more]; ENPP3 [PMID 9344668, 10524196, 11342463]; ENTPD1 [PMID 31912, 237878, 1968061, 3511062, 4380255, 8529670 and 5 more]; ENTPD2 [PMID 31912, 237878, 1968061, 3511062, 4380255, 8981046 and 4 more]; ENTPD3 [PMID 31912, 237878, 1968061, 3511062, 4380255, 8981046 and 3 more]; ENTPD8 [PMID 31912, 237878, 1968061, 3511062, 4380255, 8981046 and 3 more]; GCH1 [PMID 2500984, 8068008].
NME3 catalyses a step that precedes the step catalysed by GUCY1A1 [PMID 1352257, 7601467, 7761400, 7777544, 7954658, 8838319 and 8 more]; GUCY1A2 [PMID 1352257, 7601467, 7761400, 7777544, 7954658, 8838319 and 8 more]; GUCY1B1 [PMID 1352257, 7601467, 7761400, 7777544, 7954658, 8838319 and 8 more]; GUCY1B2 [PMID 1352257, 7601467, 7761400, 7777544, 7954658, 8838319 and 8 more]; GUCY2C [PMID 1352257, 7601467, 7761400, 7777544, 7954658, 8838319 and 8 more]; GUCY2D [PMID 1352257, 7601467, 7761400, 7777544, 7954658, 8838319 and 8 more]; GUCY2F [PMID 1352257, 7601467, 7761400, 7777544, 7954658, 8838319 and 8 more]; ITPA [PMID 7050910, 10727395, 11278832]; LSG1; MT-ATP6 [PMID 12110673]; MT-ATP8 [PMID 12110673]; MTG1; NPR1 [PMID 1352257, 7601467, 7761400, 7777544, 7954658, 8838319 and 8 more]; NPR2; NTPCR [PMID 17291528]; PCNA [PMID 9889000]; PCYT1A [PMID 7918629]; PCYT1B; PCYT2 [PMID 9083101]; PKLR [PMID 3126495, 8967971, 10585400]; PKM [PMID 1854723, 8967971, 10585400]; PPCS [PMID 11923312]; PROKR2 [PMID 9889000]; TMEM230 [PMID 9889000]; UAP1 [PMID 8025165, 9603950].
NME3 catalyses a step that precedes the step catalysed by UGP2 [PMID 8631325, 9119383]; VPS9D1 [PMID 12110673].
NME3 controls consumption of nucleoside 5'-diphosphate(3-) [PMID 11277919].
NME3 controls production of nucleoside 5'-triphoshate.